Ribose-phosphate pyrophosphokinase 1 (gene PRPS1, UniProt P60891, HMDBP00628, locus Xq21.32-q24); also called PPRibP, PRS-I, Phosphoribosyl pyrophosphate synthase I

Organism: Homo sapiens
EC: 2.7.6.1
General function: Involved in magnesium ion binding
Specific function: Catalyzes the synthesis of phosphoribosylpyrophosphate (PRPP) that is essential for nucleotide synthesis.
Domains: Pribosyltran (PF00156)

Reactions
reaction R01049 (experimental data)

Pathways
5-phospho-alpha-D-ribose 1-diphosphate biosynthesis; Pentose phosphate pathway (map00030); Purine metabolism (map00230); Purine metabolism (map00230)

Associated metabolites
Magnesium; Adenosine monophosphate; Pyrophosphate; Adenosine triphosphate; D-Ribulose 5-phosphate; D-Ribose 5-phosphate; Phosphate; Phosphoribosyl pyrophosphate; Phosphoribosyl-ATP

Gene Ontology
Biological process: purine nucleotide biosynthetic process; carbohydrate metabolic process; nervous system development; pyrimidine nucleotide biosynthetic process; nucleoside metabolic process; urate biosynthetic process; 5-phosphoribose 1-diphosphate biosynthetic process; hypoxanthine biosynthetic process; ribonucleoside monophosphate biosynthetic process
Cellular component: cytosol
Function: ion binding; cation binding; metal ion binding; binding; catalytic activity; transferase activity; transferase activity, transferring phosphorus-containing groups; magnesium ion binding; diphosphotransferase activity; ribose phosphate diphosphokinase activity
Molecular function: magnesium ion binding; ATP binding; kinase activity; ribose phosphate diphosphokinase activity
Process: metabolic process; nitrogen compound metabolic process; cellular nitrogen compound metabolic process; nucleobase, nucleoside, nucleotide and nucleic acid metabolic process; nucleobase, nucleoside and nucleotide metabolic process; nucleoside phosphate metabolic process; nucleotide metabolic process; biosynthetic process; cellular biosynthetic process; nucleoside metabolic process; nucleotide biosynthetic process; nucleoside monophosphate metabolic process; nucleoside monophosphate biosynthetic process; ribonucleoside monophosphate biosynthetic process

References
PMID 15489334, PMID 15164054, PMID 16959974, PMID 2155397, PMID 1650777, PMID 1314091, PMID 16939420, PMID 7593598, PMID 17701896, PMID 17701900, PMID 20021999